Reaction: UDP-D-glucose + Pelargonidin 3-O-rutinoside <-> UDP + Pelargonidin 3-O-rutinoside 5-O-beta-D-glucoside (SABIO-RK)